Automatic matches of the figure's words to Homo sapiens gene names (unchecked): MIR675, MIR4728, GRB2, PDK1, BRAF, MIR223, TRB

Caption: Molecular pathogenesis of Thyroid Cancer: The molecular pathogenesis of thyroid cancer is driven primarily by dysregulation of the MAPK and PI3K signaling pathways. Activation of RTKs by growth factors triggers a cascade that can be altered by multiple oncogenic mutations. Among the most frequent genetic alterations are RAS mutations, which occur across various thyroid cancer subtypes. Another key driver is BRAF, particularly the V600E mutation, which exhibits strong oncogenic potency and leads to constitutive MAPK pathway activation. These pathways are activated when T3 or T4 bind to the membrane receptor integrin αvβ3, initiating downstream activation of MAPK/ERK and PI3K/Akt pathways. As a result, cancer cells enhance proliferation, survival, growth, angiogenesis, invasion, metastasis, immune evasion, and metabolic reprogramming. Furthermore, mutations in TRβ can promote aberrant PI3K/Akt activation, contributing to tumor progression and altered cellular behavior. miRNA dysregulation plays a major role in thyroid carcinogenesis regulation primarily through the regulation of the MAPK/ERK and PI3K/AKT pathways
Paper: Molecular Determinants of Thyroid Cancer Progression: Thyroid Hormone Signaling, the BRAF/MAPK Pathway, and Emerging miRNA Biomarkers. Marina Lasa, et al. Biomedicines. 2026 May;14(5). PMC13203725, F2
Pathway figure: Molecular pathogenesis of Thyroid Cancer: The molecular pathogenesis of thyroid cancer is driven primarily by dysregulation of the MAPK and PI3K signaling pathways
